Organism: Shigella boydii serotype 4 (strain Sb227)

Sub-pathway: 1,4-dihydroxy-2-naphthoate from chorismate
Step 2 of 7: 2-succinyl-5-enolpyruvyl-6-hydroxy-3-cyclohexene-1-carboxylate synthase, gene menD (SBO_2301), UniProt Q31YJ3, EC 2.2.1.9
  isochorismate + 2-oxoglutarate + H(+) = 5-enolpyruvoyl-6-hydroxy-2-succinyl-cyclohex-3-ene-1-carboxylate + CO2 [RHEA:25593]
  Cofactors: Mg(2+), Mn(2+), thiamine diphosphate
  Function: Catalyzes the thiamine diphosphate-dependent decarboxylation of 2-oxoglutarate and the subsequent addition of the resulting succinic semialdehyde-thiamine pyrophosphate anion to isochorismate to yield 2-succinyl-5-enolpyruvyl-6-hydroxy-3-cyclohexene-1-carboxylate (SEPHCHC).
  Evidence for the pathway: by sequence model
Step 3 of 7: 2-succinyl-6-hydroxy-2,4-cyclohexadiene-1-carboxylate synthase, gene menH (SBO_2300), UniProt Q31YJ4, EC 4.2.99.20
  5-enolpyruvoyl-6-hydroxy-2-succinyl-cyclohex-3-ene-1-carboxylate = (1R,6R)-6-hydroxy-2-succinyl-cyclohexa-2,4-diene-1-carboxylate + pyruvate [RHEA:25597]
  Evidence for the pathway: by sequence model
Step 4 of 7: o-succinylbenzoate synthase, gene menC (SBO_2298), UniProt Q31YJ6, EC 4.2.1.113
  (1R,6R)-6-hydroxy-2-succinyl-cyclohexa-2,4-diene-1-carboxylate = 2-succinylbenzoate + H2O [RHEA:10196]
  Cofactors: a divalent metal cation
  Function: Converts 2-succinyl-6-hydroxy-2,4-cyclohexadiene-1-carboxylate (SHCHC) to 2-succinylbenzoate (OSB).
  Evidence for the pathway: by sequence model

Pathway: 1,4-dihydroxy-2-naphthoate biosynthesis (quinol/quinone metabolism) in Shigella boydii serotype 4 (strain Sb227).
